Organism: Homo sapiens
Source: PhosphoSitePlus regulatory sites

Modified sites with a known effect (2):
- S590 phosphorylation: VLQLQKGsDTEAQCE | function: molecular association, regulation | protein binding: NBS1 (induced) | PMID 37705456
- T592 phosphorylation: QLQKGSDtEAQCEVM | function: molecular association, regulation | process: DNA repair, induced | protein binding: NBS1 (induced) | PMID 37705456

Protein: INTS3 (integrator complex subunit 3)
UniProt: Q68E01
